Organism: Mus musculus
Source: CORUM 5.0

Subunits:
1. Cdh1
2. Cdh2
3. Ctnnb1
4. Psen1

Complex: Cdh1-Cdh2-Ctnnb1-Psen1 complex